Complex: Kv7.1 channel complex
Organism: Mus musculus
Complex Portal accession: CPX-5826
Assembly: Heterotetramer

Voltage-dependent potassium channels that plays major roles in tuning neuronal and cardiomyocyte excitability by acting as a brake for neuronal firing and by controlling cardiomyocyte repolarization. Calmodulin acts as obligate subunit of the Kv7.1 channel.

Properties: The complex formed between the proximal C terminus and CaM has a very large buried surface area of 3921 A^2. The interactions are predominantly van der Waals and hydrophobic in nature, although ten hydrogen bonds are detected.

Gene Ontology: membrane (GO:0016020); voltage-gated potassium channel complex (GO:0008076); voltage-gated potassium channel activity (GO:0005249); potassium ion transmembrane transport (GO:0071805)

Components:
- calcium(2+) (CHEBI:29108), 8 copies
- UniProt P62204, 2 copies
- Kcnq1 (Potassium voltage-gated channel subfamily KQT member 1, UniProt P97414), 2 copies

Evidence: biological system reconstruction evidence based on orthology evidence used in manual assertion (ECO:0005544)
References: PMID 25441029, PMID 16556866